Possible Homo sapiens genes, matched automatically to the figure's text: NF1, RET, MTOR

Caption: Schematic review of kinase signaling pathway in the pathogenesis of PPGLs (cluster 2).
Paper: The Role of the Metabolome and Non-Coding RNA on Pheochromocytomas and Paragangliomas: An Update. Bruno Bouça, et al. Metabolites. 2022 Feb;12(2):131. PMC8880811, F3
Pathway figure: The Metabolome and Non-Coding RNA on Pheochromocytomas and Paragangliomas: An Update
